Reaction: NADH (MNXM10) + octacosanoic acid (MNXM62506) = 19,22-octacosadienal (MNXM33799) + NAD(+) (MNXM8) + H2O (WATER)
Not balanced or not checked.
Compounds:
- NADH (MNXM10; chebi:57945), C21H27N7O14P2, charge -2, SMILES NC(=O)C1=CN([C@@H]2O[C@H](COP(=O)([O-])OP(=O)([O-])OC[C@H]3O[C@@H](N4C=NC5=C4N=CN=C5N)[C@H](O)[C@@H]3O)[C@@H](O)[C@H]2O)C=CC1
- octacosanoic acid (MNXM62506; chebi:31001), C28H56O2, charge 0, SMILES CCCCCCCCCCCCCCCCCCCCCCCCCCCC(=O)O
- 19,22-octacosadienal (MNXM33799; metacycM:CPD-8465), C28H52O, charge 0, SMILES CCCCC/C=C/C/C=C/CCCCCCCCCCCCCCCCCC=O
- NAD(+) (MNXM8; chebi:57540), C21H26N7O14P2, charge -1, SMILES NC(=O)C1=CC=C[N+]([C@@H]2O[C@H](COP(=O)([O-])OP(=O)([O-])OC[C@H]3O[C@@H](N4C=NC5=C4N=CN=C5N)[C@H](O)[C@@H]3O)[C@@H](O)[C@H]2O)=C1
- H2O (WATER; mnx:WATER), H2O, charge 0, SMILES [H]O[H]

The same reaction in each source database:
- ModelSEED: H2O + NAD + 2 H+ + 19,22-octacosadienal = NADH + montanate

Names: aldehyde dehydrogenase [NAD(P)+]; ALDEHYDE-DEHYDROGENASE-NADORNOP+-RXN.c.metaexp.CPD-7833_CPD-8465_NAD_NADH; ALDH; aldehyde:NAD(P)+ oxidoreductase; aldehyde dehydrogenase [NAD(P)(+)]
EC numbers: 1.2.1.5 (aldehyde dehydrogenase [NAD(P)(+)])
Source identifiers: ModelSEED rxn36528
MetaNetX MNXR181842
